Reduced-order modelling of biochemical networks: application to the GTPase-cycle signalling module (CellML model, repository ModelEngineering/ExplorerSB)

Publication: PMID 16986265

This CellML model runs in COR and OpenCell and the units are consistent throughout. It reproduces the published results and is representative of the Minimal ROM. Validation was done in both CellML and Matlab, Matlab was used to simulate variations in GAP and R concentrations and to reproduce figure 5C.
ABSTRACT: Biochemical systems embed complex networks and hence development and analysis of their detailed models pose a challenge for computation. Coarse-grained biochemical models, called reduced-order models (ROMs), consisting of essential biochemical mechanisms are more useful for computational analysis and for studying important features of a biochemical network. The authors present a novel method to model-reduction by identifying potentially important parameters using multidimensional sensitivity analysis. A ROM is generated for the GTPase-cycle module of m1 muscarinic acetylcholine receptor, Gq, and regulator of G-protein signalling 4 (a GTPase-activating protein or GAP) starting from a detailed model of 48 reactions. The resulting ROM has only 17 reactions. The ROM suggested that complexes of G-protein coupled receptor (GPCR) and GAP--which were proposed in the detailed model as a hypothesis--are required to fit the experimental data. Models previously published in the literature are also simulated and compared with the ROM. Through this comparison, a minimal ROM, that also requires complexes of GPCR and GAP, with just 15 parameters is generated. The proposed reduced-order modelling methodology is scalable to larger networks and provides a general framework for the reduction of models of biochemical systems.
The original paper reference is cited below:
Reduced-order modelling of biochemical networks: application to the GTPase-cycle signalling module, Mano R. Maurya, Scott J. Bornheimer, Venkat Venkatasubramanian, and Shankar Subramaniam, 2005, IEE Proc.-Syst. Biol, volume 152, 229-242. PubMed ID: 16986265

Component differentials
  values: A = 0 molar, G = 0 molar, GA = 0 molar, T = 0.000468 molar, R = 0 molar, GT = 0 molar, GD = 1e-08 molar, Pi_ = 0.0044 molar, D = 0.000149 molar, RG = 0 molar, RGT = 0 molar, GAT = 0 molar, GAD = 0 molar, RGD = 0 molar, RGA = 0 molar, RGAT = 0 molar, RGAD = 0 molar
  d(A)/dtime = -(A2 + A3 + A5)
  d(G)/dtime = D1 - T1
  d(GA)/dtime = D2 - R4
  d(T)/dtime = -(T1 + T3 + T4)
  d(R)/dtime = -(R2 + R3 + R4)
  d(GT)/dtime = T1 - P1 - R2 - A2
  d(GD)/dtime = P1 - D1 - A3 - R3
  d(Pi_)/dtime = P1 + P3 + P2 + P4
  d(D)/dtime = D1 + D3 + D2 + D4
  d(RG)/dtime = -T3 + D3
  d(RGT)/dtime = T3 + R2 - P3 - A5
  d(GAT)/dtime = A2 - P2
  d(GAD)/dtime = A3 + P2 - D2
  d(RGD)/dtime = R3 + P3 - D3
  d(RGA)/dtime = R4 - T4 + D4
  d(RGAT)/dtime = T4 + A5 - P4
  d(RGAD)/dtime = P4 - D4
Component output
  values: G_tot = 1e-08 molar
  Z = (GT + RGT + RGAT + GAT) / G_tot
  v = (P_minus4 * RGAT + P_minus2 * GAT + P_minus3 * RGT + P_minus1 * GT) / G_tot
Component T1
  values: k1 = 529000 per molar per second
  T1 = k1 * G * T
Component P1
  values: k1 = 0.013 per second
  P1 = k1 * GT
Component D1
  values: k1 = 0.0001 per second
  D1 = k1 * GD
Component T3
  values: k1 = 853000 per molar per second
  T3 = k1 * RG * T
Component R2
  values: k2 = 1.28 per second
  R2 = (-k2) * RGT
Component A2
  values: k1 = 386000 per molar per second
  A2 = k1 * GT * A
Component A3
  values: k2 = 0.95 per second
  A3 = (-k2) * GAD
Component R3
  values: k1 = 9.47e+07 per molar per second
  R3 = k1 * GD * R
Component P3
  values: k1 = 0.013 per second
  P3 = k1 * RGT
Component D3
  values: k1 = 2 per second
  D3 = k1 * RGD
Component P2
  values: k1 = 25 per second
  P2 = k1 * GAT
Component D2
  values: k1 = 0.0001 per second
  D2 = k1 * GAD
Component R4
  values: k1 = 2.28e+07 per molar per second
  R4 = k1 * GA * R
Component T4
  values: k1 = 1.62e+06 per molar per second
  T4 = k1 * RGA * T
Component A5
  values: k1 = 6.3e+06 per molar per second
  A5 = k1 * RGT * A
Component P4
  values: k1 = 25 per second
  P4 = k1 * RGAT
Component D4
  values: k1 = 2.75 per second
  D4 = k1 * RGAD